Organism: Arabidopsis thaliana
Source: PlantGSEA

Genes (77):
ACS2, APS4, ARI12, ARI5, AT1G01390, AT1G01930, AT1G12130, AT1G15150, AT1G19320, AT1G19540, AT1G29180, AT1G30720, AT1G75050, AT1G80130, AT1G80140, AT2G17850, AT2G32210, AT3G03680, AT3G12440, AT3G14910, AT3G22090, AT3G51090, AT3G57250, AT3G62710, AT3G62730,
AT3G62780, AT3G63360, AT4G01870, AT4G15070, AT4G25390, AT4G29600, AT4G29620, AT4G29630, AT4G29640, AT4G29780, AT4G38670, AT5G24390, AT5G61550, AT5G62330, AT5G62340, AT5G67020, BG3, BGLU7, CAK1AT, CCR1, CCR3, CFIM-25, CIPK22, CYP76C1, CYP76C2,
CYP76C3, CYP76C4, CYP81F3, CYP89A7, CYP94B1, DDF1, DGR1, EDS16, ELI3-2, EXPA20, FMO GS-OX2, FMO GS-OX5, GulLO5, HB40, HEB1, HP6, LECRKA4.1, MGDC, MIZ1, PAP17, PR5, RSH2, RUG2, SBTI1.1, SOB3,
UGT71C3, ULP1A

KLU Upregulated Genes (TableS1 PubmedID:18061566)

Set: ANASTASIOU_KLU_UP
Plant organs grow to characteristic sizes that are genetically controlled. In animals, signaling by mobile growth factors is thought to be an effective mechanism for measuring primordium size, yet how plants gauge organ size is unclear. Here, we identify the Arabidopsis cytochrome P450 KLUH (KLU)/CYP78A5 as a stimulator of plant organ growth. While klu loss-of-function mutants form smaller organs because of a premature arrest of cell proliferation, KLU overexpression leads to larger organs with more cells. KLU promotes organ growth in a non-cell-autonomous manner, yet it does not appear to modulate the levels of known phytohormones. We therefore propose that KLU is involved in generating a mobile growth signal distinct from the classical phytohormones. The expression dynamics of KLU suggest a model of how the arrest of cell proliferation is coupled to the attainment of a certain primordium size, implying a common principle of size measurement in plants and animals
Authors: Liming Lai and Xijin Ge
Collection: Literature
